Caption: Gα13‐mediated signaling pathway in germinal center (GC) cells and diffuse large B‐cell lymphoma (DLBCL) cells. (A) In GC cells, S1PR2 initiates Gα13‐mediated signaling leading to the suppression of Atk phosphorylation, which leads the control of apoptosis and confinement of B‐cells to the GC. (B) In DLBCL cells, the loss of suppressive pathway via the absence of Gα13 leads to the increase in survival and migration of GC B‐cells.
Paper: Signaling mechanisms and physiological functions of G‐protein Gα13 in blood vessel formation, bone homeostasis, and cancer. Viktoriya Syrovatkina, et al. Protein Sci. 2019 Feb;28(2):305-312. PMC6319754, F3
Pathway figure: GA13‐mediated signaling pathway in germinal center (GC) cells and diffuse large B‐cell lymphoma (DLBCL) cells
